One subsystem of Lesiczka2024 - Genome-scale Metabolic Model Midichloria mitochondrii (BioModels MODEL2404170001), a genome-scale metabolic model of Candidatus Midichloria mitochondrii: 7 reactions and 6 genes.
The model assigns no subsystems; reactions are grouped by the KEGG pathway of their KEGG reaction, so a group may be only a fragment of its pathway.

reaction | equation | compartment | EC | gene rule | PMID
Aminoacetone:oxygen oxidoreductase(deaminating)(flavin-containing) | Aminoacetone + H2O + O2 -> Hydrogen peroxide + Methylglyoxal + Ammonium | cytosol | 1.4.3.21, 1.4.3.4, 1.4.3.6 | Ir9_Mm_00384 | -
Aspartate-semialdehyde dehydrogenase | L-Aspartate 4-semialdehyde + NADP+ + Phosphate <-> 4-Phospho-L-aspartate + H+ + NADPH | cytosol | 1.2.1.11 | Ir9_Mm_00900 | -
Aspartate kinase | L-Aspartate + ATP <-> 4-Phospho-L-aspartate + ADP | cytosol | 2.7.2.4 | Ir9_Mm_00899 or Ir9_Mm_01343 | -
Glycine hydroxymethyltransferase, reversible | L-Serine + 5,6,7,8-Tetrahydrofolate <-> Glycine + H2O + 5,10-Methylenetetrahydrofolate | cytosol | 2.1.2.1 | Ir9_Mm_00364 | -
Glycine C-acetyltransferase | Acetyl-CoA + Glycine <-> L-2-Amino-3-oxobutanoate + CoA | cytosol | 2.3.1.29, 2.3.1.37 | - | -
Phosphoglycerate mutase | D-Glycerate 2-phosphate <-> 3-Phospho-D-glycerate | cytosol | 5.4.2.1, 5.4.2.11, 5.4.2.12 | Ir9_Mm_00958 | -
Threonine aldolase | L-Threonine -> Acetaldehyde + Glycine | cytosol | 4.1.2.48, 4.1.2.5 | Ir9_Mm_00364 | -

Subsystem: Glycine, serine and threonine metabolism